Pathway figure: Pathways controlling the response of physioxia MSC chondrogenesis
Paper: The Importance of Physioxia in Mesenchymal Stem Cell Chondrogenesis and the Mechanisms Controlling Its Response. Girish Pattappa, et al. Int J Mol Sci. 2019 Feb;20(3):484. PMC6387316, F3
Candidate Homo sapiens genes, from OCR of the figure and alias matching: COL10A1, RUNX2, SOX9, ACAN, MMP13, ADAMTS4, FOXO1, FOXO3, COL2A1
Candidate Mus musculus genes, from OCR of the figure and alias matching: Hif1a, Col10a1, Runx2, Sox9, Acan, Mmp13, Adamts4, Hif3a, Foxo1, Foxo3, Col2a1

Caption: The pathways controlling the response of physioxia MSC chondrogenesis. (a) HIF-1α upon translocation into the nucleus and dimerization with HIF-1β leads to upregulation of chondrogenic matrix gene expression, whereas (b) HIF-2α nuclear translocation and dimerization results in an upregulation in cartilage hypertrophic and matrix degradation enzyme gene expression. The effect of HIF-2α can be countered by the upregulation of (c) HIF-3α, which upon activation, counters the upregulation in hypertrophic and matrix degradation gene expression. (d) The PI3K/Akt/FOXO pathway is activated under physioxia in response to HIF-1α translocation and helps to maintain chondrocyte phenotype via reduction in chondrocyte hypertrophy markers (green arrow direction symbolizes positive upregulation or downregulation in chondrogenic or hypertrophic genes; red arrow direction symbolizes negative upregulation in hypertrophic and matrix degradative enzyme gene expression; dotted arrow depicts HIF-1α, HIF-2α or HIF-3α nuclear translocation).
